Pathway: glycogen biosynthesis
Organism: Mycolicibacterium gilvum (strain DSM 45189 / LMG 24558 / Spyr1) (Mycobacterium gilvum)

Class: Glycan biosynthesis

Member: Maltokinase, gene mak (Mspyr1_51010), UniProt E6TMM3, EC 2.7.1.175
  D-maltose + ATP = alpha-maltose 1-phosphate + ADP + H(+) [RHEA:31915]
